A biochemical reaction

[Equation]
7-[(3S)-(3-Amino-3-carboxypropyl)]wyosine in tRNA(Phe) + S-Adenosyl-L-methionine <=> 7-[(3S)-3-Amino-3-(methoxycarbonyl)propyl]wyosine in tRNA(Phe) + S-Adenosyl-L-homocysteine

[Compounds]
* S-Adenosyl-L-methionine (C00019, C15H22N6O5S)
* S-Adenosyl-L-homocysteine (C00021, C14H20N6O5S)
* 7-[(3S)-(3-Amino-3-carboxypropyl)]wyosine in tRNA(Phe) (C20649, C18H25N6O10P(C5H8O6PR)n(C5H8O6PR)n)
* 7-[(3S)-3-Amino-3-(methoxycarbonyl)propyl]wyosine in tRNA(Phe) (C20659, C19H27N6O10P(C5H8O6PR)n(C5H8O6PR)n)

[Substrate-product pairs]
* S-Adenosyl-L-methionine / S-Adenosyl-L-homocysteine (RC00003)
* 7-[(3S)-(3-Amino-3-carboxypropyl)]wyosine in tRNA(Phe) / 7-[(3S)-3-Amino-3-(methoxycarbonyl)propyl]wyosine in tRNA(Phe) (RC00460)

Name of this reaction: S-adenosyl-L-methionine:tRNA(Phe) {7-[(3S)-3-amino-3-carboxypropyl]wyosine37-O}-methyltransferase
KEGG reaction R10586

[Enzymes]
* tRNAPhe [7-(3-amino-3-carboxypropyl)wyosine37-O]-methyltransferase (EC 2.1.1.290)

[Orthologs]
* tRNA wybutosine-synthesizing protein 4 (PPM2, LCMT2, K15451): human LCMT2; budding yeast PPM2; Arabidopsis SBI1

[Cross-references]
* RHEA: 36906
